Caption: Metabolic shift from mitochondrial TCA/OXPHSO to glycolysis in As3+-induced CSCs. Along with the overall upregulation of glycolysis, three subsidiary glycolytic pathways, the pentose phosphate pathway (PPP), hexosamine biosynthesis pathway (UDP-GlcNAc) and serine-glycine one-carbon metabolism pathway for SAM generation are also upregulated in CSCs. Increase in SAM generation enhances methylation of DNA and histones. Decreasing mitochondrial TCA cycle in CSCs reduces metabolite α-KG, a co-factor for DNA and histone demethylases.
Paper: Metabolic and epigenetic reprogramming in the arsenic-induced cancer stem cells. Lingzhi Li, et al. Semin Cancer Biol. ;57:10-18. PMC6690805, F4
Pathway figure: Metabolic shift from mitochondrial TCA/OXPHSO to glycolysis in As3+-induced CSCs
